Organism: Homo sapiens

Regulation collected from pathway and interaction resources:
AR (Androgen receptor) regulates transcription of [this gene product] [HTRIdb; PMID 20610535]

Intercellular roles and location: intracellular

Target: CFAP57
Identifier: Q96MR6
Protein name: Cilia- and flagella-associated protein 57